Citric Acid Cycle in Escherichia coli ETEC H10407
Subsystem of iETEC_1333, a genome-scale metabolic model of Escherichia coli ETEC H10407. It holds 14 reactions and 21 genes.

- 2-Demethylmenaquinol 8 + Fumarate -> 2-Demethylmenaquinone 8 + Succinate in the cytosol. Fumarate reductase (EC 1.3.99.1), encoded by ETEC_4500 and ETEC_4501 and ETEC_4502 and ETEC_4503.
- ATP + CoA + Succinate <-> ADP + Phosphate + Succinyl-CoA in the cytosol. Succinyl-CoA synthetase (ADP-forming) (EC 6.2.1.5), encoded by ETEC_0738 and ETEC_0739.
- Fumarate + H2O <-> L-Malate in the cytosol. Fumarase (EC 4.2.1.2), encoded by ETEC_1646 or ETEC_1645.
- L-Malate + Ubiquinone-8 -> Oxaloacetate + Ubiquinol-8 in the cytosol. Malate dehydrogenase (ubiquinone 8 as acceptor), encoded by ETEC_2344.
- Acetyl-CoA + H2O + Oxaloacetate -> Citrate + CoA + H+ in the cytosol. Citrate synthase (EC 2.3.3.16, 2.3.3.1, 2.3.3.3), encoded by ETEC_0731.
- Citrate <-> Cis-Aconitate + H2O in the cytosol. Aconitase (half-reaction A, Citrate hydro-lyase) (EC 4.2.1.3), encoded by ETEC_0114 or ETEC_1380.
- Cis-Aconitate + H2O <-> Isocitrate in the cytosol. Aconitase (half-reaction B, Isocitrate hydro-lyase) (EC 4.2.1.3), encoded by ETEC_0114 or ETEC_1380.
- Isocitrate + NADP+ <-> 2-Oxoglutarate + CO2 + NADPH in the cytosol. Isocitrate dehydrogenase (NADP) (EC 1.1.1.42), encoded by ETEC_1260.
- 2-Oxoglutarate + CoA + NAD+ -> CO2 + NADH + Succinyl-CoA in the cytosol. 2-Oxogluterate dehydrogenase (EC 1.2.1.52, 2.3.1.61, 1.8.1.4, 1.2.4.2), encoded by ETEC_0112 and ETEC_0736 and ETEC_0737.
- Citrate -> Acetate + Oxaloacetate in the cytosol. Citrate lyase (EC 4.1.3.6), encoded by (ETEC_0644 and ETEC_0645 and citD) and ETEC_0643.
- L-Malate + O2 <-> Hydrogen peroxide + Oxaloacetate in the cytosol. Malate oxidase (EC 1.1.5.4), no gene assigned.
- L-Malate + NAD+ <-> H+ + NADH + Oxaloacetate in the cytosol. Malate dehydrogenase (EC 1.1.1.37, 1.1.1.299), encoded by ETEC_3497.
- L-Malate + Menaquinone 8 -> Menaquinol 8 + Oxaloacetate in the cytosol. Malate dehydrogenase (menaquinone 8 as acceptor), encoded by ETEC_2344.
- Fumarate + Menaquinol 8 -> Menaquinone 8 + Succinate in the cytosol. Fumarate reductase, encoded by ETEC_4500 and ETEC_4501 and ETEC_4502 and ETEC_4503.